Reaction catalysed:
- D-threo-isocitrate + NADP(+) = 2-oxoglutarate + CO2 + NADPH
Rhea reactions: D-threo-isocitrate + NADP(+) = 2-oxoglutarate + CO2 + NADPH (RHEA:19629)
Cofactors recorded on its proteins: Mg(2+) (72), Mn(2+) (71), Zn(2+) (1)

Swiss-Prot proteins (72 in 58 organisms):
- Aquifex aeolicus (strain VF5): icd (O67480)
- Arabidopsis thaliana (Mouse-ear cress): CICDH (Q9SRZ6), At5g14590 (Q8LPJ5), ICDH (Q9SLK0)
- Archaeoglobus fulgidus (strain ATCC 49558 / DSM 4304 / JCM 9628 / NBRC 100126 / VC-16): icd (O29610)
- Aspergillus niger: icdA (P79089)
- Azotobacter vinelandii: icd (P16100)
- Bacillus subtilis (strain 168): icd (P39126)
- Bos taurus (Bovine): IDH1 (Q9XSG3), IDH2 (Q04467)
- Caldococcus noboribetus: icd (P96318)
- Candida tropicalis (Yeast): IDP1 (O13285), IDP2 (O13294)
- Colwellia maris: icdI (P41560), icd2 (P41561)
- Corynebacterium efficiens (strain DSM 44549 / YS-314 / AJ 12310 / JCM 11189 / NBRC 100395): icd (Q8RQL9)
- Corynebacterium glutamicum (strain ATCC 13032 / DSM 20300 / JCM 1318 / BCRC 11384 / CCUG 27702 / LMG 3730 / NBRC 12168 / NCIMB 10025 / NRRL B-2784 / 534): icd (P50216)
- Coxiella burnetii (strain RSA 493 / Nine Mile phase I): icd (Q9ZH99)
- Dictyostelium discoideum (Social amoeba): idhC (Q75JR3), idhM (Q75JR2)
- Escherichia coli (strain K12): icd (P08200)
- Glycine max (Soybean) (Glycine hispida): IDH1 (Q06197)
- Haloferax volcanii (strain ATCC 29605 / DSM 3757 / JCM 8879 / NBRC 14742 / NCIMB 2012 / VKM B-1768 / DS2) (Halobacterium volcanii): icd (D4GU92)
- Helicobacter pylori (strain ATCC 700392 / 26695) (Campylobacter pylori): icd (P56063)
- Helicobacter pylori (strain J99 / ATCC 700824) (Campylobacter pylori J99): icd (Q9ZN36)
- Homo sapiens (Human): IDH1 (O75874), IDH2 (P48735)
- Macaca fascicularis (Crab-eating macaque) (Cynomolgus monkey): IDH2 (Q4R502)
- Medicago sativa (Alfalfa): Q40345
- Microtus mexicanus (Mexican vole): IDH1 (Q9Z2K9)
- Microtus ochrogaster (Prairie vole): IDH1 (Q9Z2K8)
- Mus musculus (Mouse): Idh1 (O88844), Idh2 (P54071)
- Mycobacterium bovis (strain ATCC BAA-935 / AF2122/97): icd (P65098)
- Mycobacterium tuberculosis (strain ATCC 25618 / H37Rv): icd-1 (P9WKL1), icd-2 (O53611)
- Mycobacterium tuberculosis (strain CDC 1551 / Oshkosh): icd (P9WKL0)
- Naegleria fowleri (Brain eating amoeba): P83726
- Nicotiana tabacum (Common tobacco): P50218
- Nostoc sp. (strain PCC 7120 / SAG 25.82 / UTEX 2576): icd (P50214)
- Ovis aries (Sheep): IDH1 (Q6XUZ5)
- Pongo abelii (Sumatran orangutan) (Pongo pygmaeus abelii): IDH1 (Q5R9C5)
- Pseudomonas aeruginosa (strain UCBPP-PA14): icd (Q02NB5)
- Psychrobacter sp. (strain 13A): 13AIDH-D (A0A5A4WIX0), 13AIDH-M (A0A5A4WIZ7)
- Rattus norvegicus (Rat): Idh1 (P41562), Idh2 (P56574)
- Rickettsia bellii (strain RML369-C): icd (Q1RJU4)
- Rickettsia conorii (strain ATCC VR-613 / Malish 7): icd (Q92IR7)
- Rickettsia felis (strain ATCC VR-1525 / URRWXCal2) (Rickettsia azadi): icd (Q4UKR1)
- Rickettsia prowazekii (strain Madrid E): icd (Q9ZDR0)
- Rickettsia typhi (strain ATCC VR-144 / Wilmington): icd (Q68XA5)
- Saccharomyces cerevisiae (strain ATCC 204508 / S288c) (Baker's yeast): IDP2 (P41939), IDP3 (P53982), IDP1 (P21954)
- Schizosaccharomyces pombe (strain 972 / ATCC 24843) (Fission yeast): idp1 (O14254)
- Solanum tuberosum (Potato): ICDH-1 (P50217)
- Sphingobium yanoikuyae (Sphingomonas yanoikuyae): icd (P50215)
- Staphylococcus aureus (strain COL): icd (Q5HF79)
- Staphylococcus aureus (strain MRSA252): icd (Q6GG12)
- Staphylococcus aureus (strain MSSA476): icd (Q6G8N2)
- Staphylococcus aureus (strain MW2): icd (Q8NW61)
- Staphylococcus aureus (strain Mu50 / ATCC 700699): icd (P65099)
- Staphylococcus aureus (strain N315): icd (P99167)
- Staphylococcus epidermidis (strain ATCC 12228 / FDA PCI 1200): icd (Q8CNX4)
- Staphylococcus epidermidis (strain ATCC 35984 / DSM 28319 / BCRC 17069 / CCUG 31568 / BM 3577 / RP62A): icd (Q5HNL1)
- Streptococcus mutans serotype c (strain ATCC 700610 / UA159): icd (Q59940)
- Streptococcus salivarius: icd (Q59985)
- Sus scrofa (Pig): IDH1 (P20304), IDH2 (P33198)
- Synechocystis sp. (strain ATCC 27184 / PCC 6803 / Kazusa): icd (P80046)
- Thermus thermophilus (strain ATCC 27634 / DSM 579 / HB8): icd (P33197)

This is EC 1.1.1.42, isocitrate dehydrogenase (NADP(+)).
Other names: dual-cofactor-specific isocitrate dehydrogenase; IDH; IDP; isocitrate (NADP) dehydrogenase; isocitrate (nicotinamide adenine dinucleotide phosphate) dehydrogenase; isocitrate dehydrogenase (NADP); isocitrate dehydrogenase (NADP-dependent); NADP(+)-ICDH; NADP(+)-IDH; NADP(+)-linked isocitrate dehydrogenase; NADP-dependent isocitrate dehydrogenase; NADP-dependent isocitric dehydrogenase; NADP isocitric dehydrogenase; NADP-linked isocitrate dehydrogenase; NADP-specific isocitrate dehydrogenase; oxalosuccinate decarboxylase; oxalsuccinic decarboxylase; triphosphopyridine nucleotide-linked isocitrate dehydrogenase-oxalosuccinate carboxylase
Class: Oxidoreductases (EC 1.-.-.-) > Acting on the CH-OH group of donors (EC 1.1.-.-) > With NAD(+) or NADP(+) as acceptor (EC 1.1.1.-)
Comments:
- Unlike EC 1.1.1.41, oxalosuccinate can be used as a substrate.
- In eukaryotes, isocitrate dehydrogenase exists in two forms: an NAD(+)-linked enzyme found only in mitochondria and displaying allosteric properties, and a non-allosteric, NADP(+)-linked enzyme that is found in both mitochondria and cytoplasm.
- The enzyme from some species can also use NAD(+) but much more slowly.
